Transport systems of one family in the Transporter Classification Database (Auxiliary transport proteins).

The tumor necrosis factor ligand superfamily member 6, TNFRSF6/FAS or CD95L that activates NHE1 (TC#2.A.36.1.13) (see famiy description) (Monet et al. 2016).
  Example: CD95L of Homo sapiens
  Protein: FASLG (P48023) - Tumor necrosis factor ligand superfamily member 6 - Homo sapiens (Human) - 1 TMS - Nucleus

Tumor necrosis factor ligand superfamily member 14-like protein of 229 aas and 1 TMS.
  Example: TNFR14 of Acipenser ruthenus (sterlet)
  Protein: XP_034766381.1 - tumor necrosis factor ligand superfamily member 14-like - Acipenser ruthenus - 1 TMS

Lymphotoxin-alpha isoform X2of 183 aas and possibly 1 TMS.
  Example: Lymphotoxin of Pteropus alecto (black flying fox)
  Protein: XP_006904733 - XP_006904733.1 lymphotoxin-alpha isoform X2 - Pteropus alecto

Tumor necrosis factor ligand superfamily member 15, TNFL15 of 251 aas and 1 TMS.
  Example: TNFL15 of Chlorocebus sabaeus (Cercopithecus sabaeus)
  Protein: XP_007966475.1 - tumor necrosis factor ligand superfamily member 15 - Chlorocebus sabaeus - 1 TMS

CD40 ligand of 237 aas and one N-terminal TMS.
  Example: CD ligand of Fundulus heteroclitus (mummichog or atlantic killifish)
  Protein: XP_012717144.2 - CD40 ligand - Fundulus heteroclitus - 1 TMS

Uncharacterized protein of 296 aas and 1 N-terminal TMS.
  Example: UP of Menidia menidia (Atlantic silverside)
  Protein: CAG5866659.1 - unnamed protein product - Menidia menidia - 1 TMS

Tumor necrosis factor ligand superfamily member 11 of 274 aas and 1 TMS.
  Example: TNF11 of Colossoma macropomum (tambaqui; black-finned pacu)
  Protein: XP_036421266.1 - tumor necrosis factor ligand superfamily member 11 - Colossoma macropomum - 1 TMS

Tumer necrosis factor, TNF, of 233 aas with a very hydrophobic TMS near the N-terminus of the protein. A cyclic peptide, solnatide, of 17 aas, modified from TNF (CGQRETPEGAEAKPWYC), residues 177 - 195) activates ENaC (TC# 1.A.6.1.1) (Madaio et al. 2019; Martin-Malpartida et al. 2022).
  Example: TNF of Homo sapiens
  Protein: UQL51144.1 - TNF - Homo sapiens - 1 TMS

Tumor necrosis factor ligand superfamily member 10, TNFSF10, of 281 aas with one N-terminal TMS. The gene encoding this protein is upregulated in uterine fibrosis (Cai et al. 2022).
  Example: TNFSF10 of Homo sapiens
  Protein: TNFSF10 (P50591) - Tumor necrosis factor ligand superfamily member 10 - Homo sapiens (Human) - 1 TMS - Cell membrane / Single-pass type II membrane protein

Together, these records describe The Tumor Necrosis Factor Ligand Member 6 (TNFL6) Family (TC 8.A.177).